N(7)-methylguanine-tRNA biosynthesis in Streptococcus pyogenes serotype M18 (strain MGAS8232)

Class: tRNA modification

Member: tRNA (guanine-N(7)-)-methyltransferase, gene trmB (spyM18_1734), UniProt Q8NZU4, EC 2.1.1.33
  guanosine(46) in tRNA + S-adenosyl-L-methionine = N(7)-methylguanosine(46) in tRNA + S-adenosyl-L-homocysteine [RHEA:42708]
  Evidence for the pathway: by sequence model
